Curated chemical-gene interactions, Comparative Toxicogenomics Database
Organism: Canis lupus familiaris

Interactions in context:
- the compound binds to and results in decreased activity of ADRA1D protein (PMID 19371927)
- the compound inhibits the reaction [Phenylephrine binds to and results in increased activity of ADRA1D protein] (PMID 19371927)

Compound: naftopidil (MeSH C064357)
